Biosynthesis of high-carbon sugar nucleoside antibiotics
Construction of an octosyl acid backbone catalyzed by a radical S-adenosylmethionine enzyme and a phosphatase in the biosynthesis of high-carbon sugar nucleoside antibiotics †Electronic supplementary information (ESI) available: Fig. S1–S26, Scheme S1, Tables S1–S3, Methods S1–S9, full experimental details, procedures and supplementary references. See DOI: 10.1039/c6sc01826b Click here for additional data file.  . Nisha He, et al. Chem Sci. 2017 Jan 1;8(1):444-451. PMC5365060, SF3

. The proposed biosynthetic pathway for polyoxin. R = H, CH3, CH2OH or COOH.

Automatic matches of the figure's words to Homo sapiens gene names (unchecked): POLB, POLG2, POLA1, POLH, POLD1, POLK, TENT4A, POLL, PAEP, PREP, PTPN22, OAP, POLG, POLGARF, POLI
